Exosome pathway
Exosomal cargos modulate autophagy in recipient cells via different signaling pathways. Mehdi Hassanpour, et al. Cell Biosci. 2020;10:92. PMC7395405, F2

The exosome pathway. These small vesicles (30–120 nm) of endocytic origin are formed by inside budding of the membrane of late endosomes, generating multivesicular bodies (MVBs), and are released into the extracellular matrix by fusion of the MVBs with the plasma membrane (secretion pathway). Alternatively, MVBs may fuse with lysosomes for hydrolysis of exosomes (degradation pathway) or back-fuse with the plasma membrane for recycling such molecules (back-fusion pathway). Exosome cargo may consist of endocytosis, Golgi apparatus, and cytoplasm. Various molecules contribute to biogenesis of exosomes, including the ESCRT machinery, tetraspanins and lipids (ceramide). It is still unclear whether these mechanisms simultaneously generate the same MVB or not. Various Rab-GTPase proteins (Rab7, Rab11, Rab27a,-b, and Rab35) are involved in the intracellular trafficking of MVBs/exosome. Furthermore, SNAREs have been proposed to facilitate the fusion of MVBs with the plasma membrane. EE: early endosome; ER: endoplasmic reticulum; GA: Golgi apparatus; L: lysosome; N: nucleus
